Protein: WTAP (WT1 associated protein)
Species: Homo sapiens
Database: PhosphoSitePlus regulatory sites
Protein type: Nucleolus; Spliceosome
UniProt: Q15007

Modified sites with a known effect (3):
- T148 phosphorylation: ELSAWKFtPDSQTGK | domain Wtap | process: cell differentiation, induced | PMID 33217317
- S306 phosphorylation: TEDDFPSsPGNGNKS | process: cell differentiation, induced | PMID 33217317
- S341 phosphorylation: AGYESVDsPTGSENS | function: protein stabilization | process: carcinogenesis, induced; cell differentiation, induced | PMID 33217317; 34312368
